2,3,4,5-tetrahydrodipicolinate:NAD+ 4-oxidoreductase
KEGG reaction R04198

[Equation]
2,3,4,5-Tetrahydrodipicolinate + NAD+ + H2O <=> (2S,4S)-4-Hydroxy-2,3,4,5-tetrahydrodipicolinate + NADH + H+

[Compounds]
- H2O (C00001, H2O)
- NAD+ (C00003, C21H28N7O14P2)
- NADH (C00004, C21H29N7O14P2)
- H+ (C00080, H)
- 2,3,4,5-Tetrahydrodipicolinate (C03972, C7H9NO4)
- (2S,4S)-4-Hydroxy-2,3,4,5-tetrahydrodipicolinate (C20258, C7H9NO5)

[Substrate-product pairs]
- NAD+ / NADH (RC00001)
- 2,3,4,5-Tetrahydrodipicolinate / (2S,4S)-4-Hydroxy-2,3,4,5-tetrahydrodipicolinate (RC00478)

[Pathways]
- Monobactam biosynthesis (map00261)
- Lysine biosynthesis (map00300)
- Metabolic pathways (map01100)
- Biosynthesis of secondary metabolites (map01110)
- Microbial metabolism in diverse environments (map01120)
- Biosynthesis of amino acids (map01230)

[Modules]
- Lysine biosynthesis, succinyl-DAP pathway, aspartate => lysine (M00016)
- Lysine biosynthesis, acetyl-DAP pathway, aspartate => lysine (M00525)
- Lysine biosynthesis, DAP dehydrogenase pathway, aspartate => lysine (M00526)
- Lysine biosynthesis, DAP aminotransferase pathway, aspartate => lysine (M00527)

[Enzymes]
- 1.3.1.27 2-hexadecenal reductase (EC 1.17.1.8)

[Orthologs]
- 4-hydroxy-tetrahydrodipicolinate reductase (dapB, K00215): Arabidopsis AT2G44040, AT3G59890; E. coli dapB

[Comment]
- NADP+ (see R04199)

[Cross-references]
- RHEA: 35326
